Candidate Homo sapiens genes, from OCR of the figure and alias matching: TXNIP, NLRP3, GSDMD
Candidate Mus musculus genes, from OCR of the figure and alias matching: Txnip, Nlrp3, Prol1, Gsdmd

Caption: The underlying molecular mechanisms of the protective effects of geniposide against the myocardial ischemia/reperfusion injury of mice. Scheme summarizing the protective effects of GEN on MI/RI via activating of AMPK signaling and inhibiting of ROS/TXNIP/NLRP3 mediating inflammation and subsequent pyroptosis-related signaling pathways. Under physiological conditions, Trx binds to TXNIP in its reduced form and suppresses activity. However, MI/RI amplifies ROS overproduction, which results in Trx dissociating from TXNIP, and thereby TXNIP/NLRP3 activation. This process leads to inflammation and pyroptosis. Importantly, GEN upregulates the AMPK signaling pathway, contributing to inhibit MI/RI-induced oxidative stress and TXNIP/NLRP3 activation, which were effectively inhibition inflammation and subsequent pyroptosis
Paper: Geniposide suppresses NLRP3 inflammasome-mediated pyroptosis via the AMPK signaling pathway to mitigate myocardial ischemia/reperfusion injury. Haiyan Li, et al. Chin Med. 2022;17:73. PMC9205109, F8
Pathway figure: Geniposide suppresses NLRP3 inflammasome-mediated pyroptosis via the AMPK signaling pathway to mitigate myocardial ischemia/reperfusion injury
